MNXR201139: reaction in the MetaNetX namespace

Reaction: adenosine 3',5'-bisphosphate (MNXM1103458) + 3alpha-hydroxyetiocholan-17-one 3-O-(3-sulfo-beta-D-glucuronate) (MNXM1372851) + H(+) (MNXM1) = 3alpha-hydroxyetiocholan-17-one 3-O-(beta-D-glucuronate) (MNXM1103691) + 3'-phosphoadenylyl sulfate (MNXM1104555)
Mass and charge balanced.

The same reaction in each source database:
- Rhea 68704: 3alpha-hydroxyetiocholan-17-one 3-O-(beta-D-glucuronate) + 3'-phosphoadenylyl sulfate = 3alpha-hydroxyetiocholan-17-one 3-O-(3-sulfo-beta-D-glucuronate) + adenosine 3',5'-bisphosphate + H(+)
